Regulon: NanR regulon
Species: Bacteroides thetaiotaomicron VPI-5482
Database: RegPrecise 3
Biological process: Sialic acid utilization; N-acetylglucosamine utilization
Effector: N-acetylglucosamine; N-acetylneuraminic acid
Regulator family: ROK
Regulator locus tag: BT0433
Regulog: NanR - Bacteroidaceae
Regulator type: Transcription factor
Regulation mode: repressor
Size: 10 genes in 3 operons
Method: comparative genomics reconstruction; positions are relative to the first gene's start codon

Regulated operons:
Operon nanR
  Site: TTAATAAAAAAATTAATTATCTT at -51 (score 5.8)
  nanR (BT0433): Putative N-acetylglucosamine repressor of sialic acid catabolism, ROK family
Operon BT0434-SSF51445-nanJ-nanE-II-agaN
  Sites: TTATTAATAAAATATTTTATTAT at -98 (score 6.3); TTAATAAAATATTTTATTATCTA at -95 (score 5.9)
  BT0434: NTP pyrophosphohydrolases including oxidative damage repair enzymes
  SSF51445 (BT0435): Glycoside hydrolase, superfamily SSF51445
  nanJ (BT0436): Predicted sialic acid transporter, AraJ-MFS family
  nanE-II (BT0437): N-acylglucosamine 2-epimerase (EC 5.1.3.8)
  agaN (BT0438): Alpha-N-acetylglucosaminidase (EC 3.2.1.50)
Operon exbB-BT2054-exbD-exbD2
  Site: ATAATAATCAATTAATTAATCTT at -39 (score 4.8)
  exbB (BT2055): Outer membrane transport system, transport protein ExbB
  BT2054: hypothetical protein
  exbD (BT2053): Outer membrane transport system, transport protein ExbD
  exbD2 (BT2052): Outer membrane transport system, transport protein ExbD
